H4C14 (Homo sapiens): relations recorded in Comparative Toxicogenomics Database
This database curates links between chemicals and genes. Its gene-to-gene pairs are inferred by rule, often only because both genes are linked to the same chemical, so the cited papers may not show a direct effect.

H4C14 has its state changed by AHCY [PMID 17698632, 18487201]; ALDH1A1 [PMID 17079450, 27793605]; ALDH1A2 [PMID 10862743, 12547725, 16166285, 16368932, 16818722, 16982809 and 4 more]; ALDH1A3 [PMID 16207763, 16836633, 17079450, 17473173, 17526768, 18831967 and 1 more]; AQP7 [PMID 11972053, 32406909]; AQP9 [PMID 11972053, 19341753, 32406909]; AS3MT [PMID 28537708, 32406909]; CES1 [PMID 15657354, 18499340]; CTSL [PMID 23968587, 32406909]; CYP26A1 [PMID 17079450, 18059332]; CYP26B1 [PMID 17079450, 29379198]; DDC [PMID 11445284, 17698632]; FLOT1 [PMID 22669515, 25895662]; FLOT2 [PMID 22669515, 25895662]; GH1 [PMID 17311540, 17324600, 17698632]; GSTO1 [PMID 16930657, 32406909]; HCAR2 [PMID 16386710, 17079450]; HCAR3 [PMID 16386710, 17079450]; HMOX1 [PMID 17079450, 21660147]; IL1B [PMID 15382119]; MTHFR [PMID 7647779, 17698632, 19646848]; OGA; PNP [PMID 12928150, 19248796, 32406909]; PPARG [PMID 17079450]; PTGDS [PMID 16386710, 17079450].
H4C14 has its state changed by PTGS1 [PMID 16386710, 17079450]; RDH10 [PMID 16982809, 17079450]; SDR16C5 [PMID 17079450, 27793605]; SELENBP1 [PMID 15964820, 29255262]; SLC28A1 [PMID 17698632, 19139132]; SLCO1B1 [PMID 16479312, 32406909]; TNF.
H4C14 is affected by 1-chloro-2,4-dinitrobenzene [PMID 29267982]; 17beta-estradiol [PMID 16489025]; 2,3,7,8-tetrachlorodibenzodioxine [PMID 16489025, 19056653]; 5-aza-2'-deoxycytidine [PMID 15657354, 21095227]; 5-azacytidine [PMID 17698632]; 5-fluorouracil [PMID 16584549]; 9-cis-retinoic acid [PMID 15964820]; BKM120 [PMID 36139627]; Lactic Acid [PMID 30851411]; Licochalcone B [PMID 33647349]; N(alpha)-methyl-L-tryptophan [PMID 31054353]; N-benzyloxycarbonyl-L-leucyl-L-leucyl-L-leucinal [PMID 15857753]; Salmeterol xinafoate [PMID 15531761]; acetylsalicylic acid [PMID 16893520]; acrylamide [PMID 32763439]; aflatoxin B1 [PMID 27153756]; all-trans-retinoic acid [PMID 7501971, 16613989, 16845368, 17079450, 17185360, 17428788 and 5 more]; arsenite(3-) [PMID 32406909]; benzo[a]pyrene [PMID 22316170]; berberine [PMID 27311644]; birabresib [PMID 27388964]; budesonide [PMID 18951874]; butyric acid [PMID 15103026]; chloromethylisothiazolinone [PMID 29267982]; cinnamaldehyde [PMID 29267982].
H4C14 is affected by crocidolite asbestos [PMID 18687144]; cyclosporin A [PMID 22147139]; dexamethasone [PMID 12070353, 15382119]; dimethyl sulfoxide [PMID 15964820]; doxorubicin [PMID 29803840]; endosulfan [PMID 26615145]; entinostat [PMID 15059916]; enzyme inhibitor [PMID 23301498]; fluticasone [PMID 15531761]; homocysteine [PMID 17698632]; hydrogen peroxide [PMID 18951874]; hydroquinone [PMID 23416264]; lipopolysaccharide [PMID 15382119]; lucanthone [PMID 21148553]; methoxyacetic acid [PMID 15103026, 18199887]; methylarsonous acid [PMID 19732783]; mocetinostat [PMID 19215824]; nickel dichloride [PMID 16522665]; ozone [PMID 35430440]; panobinostat [PMID 19215824]; progesterone [PMID 15857753]; quizartinib [PMID 34665271]; ribonucleotide; silicon dioxide [PMID 25895662]; sodium arsenite [PMID 19732783].
H4C14 is affected by sotorasib [PMID 36139627]; temozolomide [PMID 31758290]; thapsigargin [PMID 22378314]; theophylline [PMID 18951874]; trametinib [PMID 36139627]; trichostatin A [PMID 12070353, 16009488, 16740727, 17330857, 17698632, 19503093]; tunicamycin [PMID 22378314, 29453283]; valproic acid [PMID 15103026, 19924110].
H4C14 is in a complex with CCNA1; CSF2; G3BP1; MGMT; PLAUR; PTEN; PTGS2; RARB; RBP1; SLC1A2; TGM2.